# Stxbp5 (syntaxin binding protein 5)

Organism: Rattus norvegicus
Source: PhosphoSitePlus regulatory sites

Modified sites with a known effect (2):
- K298 sumoylation: EPCKPILkVEFKTTR | domain LLGL | function: molecular association, regulation | process: exocytosis, inhibited | protein binding: STX1A (induced) | PMID 28325894
- S724 phosphorylation: GSSSPHNsDDEQKVN | function: molecular association, regulation | process: exocytosis, altered | protein binding: STX1B (disrupted) | PMID 16186257

Protein type: Vesicle
UniProt: Q9WU70
